Fgf18: innate immunity interactions
Curated in InnateDB. Organism: Mus musculus.

- Runx2 physically associates with Fgf18 gene (physical association; Fgf18 DNA). chromatin immunoprecipitation assay, osteoblast, PMID 24764292